Complex: CRL4-DCAF8 E3 ubiquitin ligase complex, CUL4A variant
Organism: Homo sapiens
Complex Portal accession: CPX-2818
Also called: CRL4(DCAF8)
Assembly: Heterotetramer

E3 ubiquitin ligase which catalyzes the transfer of ubiquitin from an E2 enzyme to a substrate bound to a substrate receptor DCAF8. The complex is active in epigenetic regulation through the ubiquitination and subsequent destruction of the HELLS lymphoid-specific helicase (Q9NRZ9) and DNMT3A cysteine methyltransferase DNMT3A (Q9Y6K1).

Properties: The cullin protein (CUL4A/B) acts as an assembly factor that provides a scaffold for assembly of a RING box-domain protein (RBX1), the adaptor protein (DDB1) and a substrate receptor known as a DCAFs (DDB1 and Cullin4-Associated Factor) recruited by DDB1 which in turn recognize specific substrate proteins for ubiquitination. DDB1 uses one of its three beta-propeller domains to anchor to the N-terminal region of CUL4 whilst the other two form an interwoven double-propeller U-shaped fold which provide a binding surface for DCAF proteins.

Gene Ontology: regulation of gene expression, epigenetic (GO:0040029); ubiquitin binding (GO:0043130); ubiquitin protein ligase activity (GO:0061630); Cul4A-RING E3 ubiquitin ligase complex (GO:0031464)

Components:
1. RBX1 (E3 ubiquitin-protein ligase RBX1, UniProt P62877), 1 copy
2. CUL4A (Cullin-4A, UniProt Q13619), 1 copy
3. DDB1 (DNA damage-binding protein 1, UniProt Q16531), 1 copy
4. DCAF8 (DDB1- and CUL4-associated factor 8, UniProt Q5TAQ9), 1 copy

EC: 2.3.2.27
PDB structures: 3I8E
Evidence: biological system reconstruction evidence based on inference from background scientific knowledge used in manual assertion (ECO:0005547)
References: PMID 19966799, PMID 16949367, PMID 33288900, PMID 34429321